EC 1.8.1.4: dihydrolipoyl dehydrogenase (BRENDA) (part 2 of 8)

Conner, M.; Krell, T.; Lindsay, J.G. Identification and purification of a distinct dihydrolipoamide dehydrogenase from pea chloroplasts (1996), Planta, 200, 195-202.
Organisms: Escherichia coli, Pisum sativum
Substrates and products: dihydrolipoamide + NAD+ -> lipoamide + NADH [Escherichia coli, Pisum sativum]
Cofactors: NAD+ [Escherichia coli, Pisum sativum]
Inhibitors (-): NADH (chloroplastic enzyme is more susceptible to product inhibition than the mitochondrial enzyme) [Pisum sativum]
Ki: 0.02 mM for NADH (chloroplastic enzyme) [Pisum sativum]; 0.11 mM for NADH (mitochondrial enzyme) [Pisum sativum]
KM: 0.1-0.11 mM for NAD+ (chloroplastic enzyme) [Pisum sativum]; 0.62-0.64 mM for NAD+ (mitochondrial enzyme) [Pisum sativum]
Specific activity: 62 µmol/min/mg (enzyme from chloroplast) [Pisum sativum]; 295 µmol/min/mg (mitochondrial enzyme) [Pisum sativum]
Localisation: chloroplast [Pisum sativum]; mitochondrion [Pisum sativum]
Source tissue: leaf [Pisum sativum]; root [Pisum sativum]
Subunits: x * 56000, mitochondrial enzyme, SDS-PAGE [Pisum sativum]; x * 49757, mitochondrial enzyme, electrospray mass spectrometry [Pisum sativum]; x * 52000, enzyme from chloroplast, SDS-PAGE [Pisum sativum]; x * 52614, enzyme from chloroplast, electrospray mass spectrometry [Pisum sativum]
Molecular weight: 49757 Da (x * 49757, mitochondrial enzyme, electrospray mass spectrometry) [Pisum sativum]; 52000 Da (x * 52000, enzyme from chloroplast, SDS-PAGE) [Pisum sativum]; 52614 Da (x * 52614, enzyme from chloroplast, electrospray mass spectrometry) [Pisum sativum]; 56000 Da (x * 56000, mitochondrial enzyme, SDS-PAGE) [Pisum sativum]

Wais, U.; Gillmann, U.; Ulrich, J. solation and characterization of pyruvate dehydrogenase complex from brewer's yeast (1973), Hoppe-Seyler's Z. Physiol. Chem., 354, 1378-1388.
Organisms: Saccharomyces pastorianus
Substrates and products: dihydrolipoamide + NAD+ -> lipoamide + NADH
Cofactors: NAD+
Subunits: x * 61000, SDS-PAGE
Molecular weight: 61000 Da (x * 61000, SDS-PAGE)

Scouten, W.H.; Torok, F.; Gitomer, W. Purification of lipoamide dehydrogenase by affinity chromatography on propyllipoamide-glass columns (1973), Biochim. Biophys. Acta, 309, 521-524.
Organisms: Saccharomyces cerevisiae, Sus scrofa
Substrates and products: dihydrolipoamide + NAD+ -> lipoamide + NADH [Sus scrofa, Saccharomyces cerevisiae]
Cofactors: NAD+ [Sus scrofa, Saccharomyces cerevisiae]
Purification: affinity chromatography on propyllipoamide-glass columns [Sus scrofa, Saccharomyces cerevisiae]

Kawahara, Y.; Misaka, E.; Nakanishi, K. Purification and properties of lipoamide dehydrogenase from yeast, Candida krusei (1963), J. Biochem., 63, 77-82.
Organisms: Pichia kudriavzevii
Substrates and products: dihydrolipoamide + NAD+ <=> lipoamide + NADH; methylene blue + NADH -> ? + NAD+; oxidized 2,6-dichlorophenolindophenol + NADH -> ? + NAD+
Cofactors: FAD (0.01882 mM of FAD per mg of protein); NAD+; NADH
Inhibitors (-): NADH
pH optimum: 6.2 (NADH-lipoamide oxidoreductase activity); 8 (dihydrolipoamide-NAD+ oxidoreductase activity)
pH range: 5.5-7.5 (pH 5.5: about 75% of maximal activity, pH 7.5: about 40% of maximal activity, NADH-lipoamide oxidoreductase activity); 7.5-8.8 (pH 7.5: about 50% of maximal activity, pH 8.8: about 60% of maximal activity, dihydrolipoamide-NAD+ oxidoreductase activity)
Crystal structure: crystallization by dialysis

Scouten, W.H.; McManus, I.R. Microbial lipoamide dehydrogenase. Purification and some characteristics of the enzyme derived from selected microorganisms (1971), Biochim. Biophys. Acta, 227, 248-263.
Organisms: Azotobacter agilis, Bacillus subtilis, Escherichia coli, Neurospora crassa, Pseudomonas fluorescens, Saccharomyces cerevisiae, Serratia marcescens
Substrates and products: dihydrolipoamide + NAD+ -> lipoamide + NADH [Bacillus subtilis, Escherichia coli, Saccharomyces cerevisiae, Neurospora crassa, Pseudomonas fluorescens, Serratia marcescens, Azotobacter agilis]
Cofactors: NAD+ [Bacillus subtilis, Escherichia coli, Saccharomyces cerevisiae, Neurospora crassa, Pseudomonas fluorescens, Serratia marcescens, Azotobacter agilis]
Inhibitors (-): NADH [Escherichia coli, Saccharomyces cerevisiae]
Specific activity: 11 µmol/min/mg [Bacillus subtilis]; 34 µmol/min/mg [Serratia marcescens]; 35.7 µmol/min/mg [Pseudomonas fluorescens]; 40 µmol/min/mg [Azotobacter agilis]; 176.8 µmol/min/mg [Neurospora crassa]

Millard, S.A.; Kubose, A.; Gal, E.M. Brain lipoyl dehydrogenase. Purification, properties, and inhibitors (1969), J. Biol. Chem., 244, 2511-2515.
Organisms: Sus scrofa
Substrates and products: dihydrolipoamide + NAD+ -> lipoamide + NADH; diaphorase activity
Cofactors: NAD+
Inhibitors (-): 2-amino-4-hydroxy-6,7-dimethyl-5,6,7,8-tetrahydropteridine hydrochloride (inhibition of NADH-lipoamide oxidoreductase activity, no effect on diaphorase activity and transhydrogenase activity); 2-amino-4-hydroxy-6,7-dimethyl-7,8-dihydropteridine (inhibition of NADH-lipoamide oxidoreductase activity, no effect on diaphorase activity and transhydrogenase activity); 2-amino-4-hydroxy-6-methyl-7,8-dihydropteridine (inhibition of NADH-lipoamide oxidoreductase activity, no effect on diaphorase activity and transhydrogenase activity); folic acid (inhibition of NADH-lipoamide oxidoreductase activity, no effect on diaphorase activity and transhydrogenase activity); isobiopterin (inhibition of NADH-lipoamide oxidoreductase activity, no effect on diaphorase activity and transhydrogenase activity)
Specific activity: 77 µmol/min/mg
Source tissue: brain

Jacobi, G.; hlers, U. Isolation und Eigenschaften von Liponsuredehydrogenase aus Chloroplasten (1968), Z. Pflanzenphysiol., 58, 193-206.
Organisms: Spinacia oleracea
Substrates and products: 2 ferricyanide + NADH -> 2 ferrocyanide + NAD+ + H+; dihydrolipoamide + NAD+ <=> lipoamide + NADH; lipoic acid + NADH + H+ <=> dihydrolipoic acid + NAD+; oxidized 2,6-dichlorophenolindophenol + NADH -> ? + NAD+; vitamin K5 + NADH -> ?
Cofactors: NAD+ (NADH-oxidation with free lipoic acid is strongly dependent on the addition of NAD+, EDTA, Mg2+ and cysteine, the reverse reaction with reduced lipoic acid and NAD+ does not show any requirement for cofactors); NADH
Metals and ions: Mg2+ (NADH-oxidation with free lipoic acid is strongly dependent on the addition of NAD+, EDTA, Mg2+ and cysteine, the reverse reaction with reduced lipoic acid and NAD+ does not show any requirement for cofactors)
Activators (+): cysteine (NADH-oxidation with free lipoic acid is strongly dependent on the addition of NAD+, EDTA, Mg2+ and cysteine, the reverse reaction with reduced lipoic acid and NAD+ does not show any requirement for cofactors); EDTA (NADH-oxidation with free lipoic acid is strongly dependent on the addition of NAD+, EDTA, Mg2+ and cysteine, the reverse reaction with reduced lipoic acid and NAD+ does not show any requirement for cofactors)
Inhibitors (-): arsenite (0.3 mM, 50% inhibition); no inhibition by iodoacetate; PCMB (0.1 mM, 50% inhibition)
KM: 0.0215 mM for NADH; 2.1 mM for lipoic acid
Localisation: chloroplast
Source tissue: leaf

Moran, J.F.; Sun, Z.; Sarath, G.; Arredondo-Peter, R.; James, E.K.; Becana, M.; Klucas, R.V. Molecular cloning, functional characterization, and subcellular localization of soybean nodule dihydrolipoamide reductase (2002), Plant Physiol., 128, 300-313.
Organisms: Glycine max
Protein: O81413
Substrates and products: dihydrolipoamide + NAD+ -> lipoamide + NADH; ferrileghemoglobin + NADH + H+ <=> ferroleghemoglobin + NAD+; lipoamide + NADH -> dihydrolipoamide + NAD+
Cofactors: FAD (covalently bound to the protein); NAD+; NADH
KM: 0.029 mM for ferrileghemoglobin; 0.058 mM for NADH; 3.38 mM for Lipoamide
Specific activity: 83.06 µmol/min/mg (lipoamide reduction)
Localisation: mitochondrion
Source tissue: nodule (enzyme form FlbR-2)
Subunits: dimer (x * 50027, MW only of protein, flavin is reduced during analysis, electrospray MS analysis)
Molecular weight: 50027 Da (x * 50027, MW only of protein, flavin is reduced during analysis, electrospray MS analysis)
Cloning: overexpression in Escherichia coli

Liu, T.C.; Korotchkina, L.G.; Hyatt, S.L.; Vettakkorumakankav, N.N.; Patel, M.S. Spectroscopic studies of the characterization of recombinant human dihydrolipoamide dehydrogenase and its site-directed mutants (1995), J. Biol. Chem., 270, 15545-15550.
Organisms: Homo sapiens
Substrates and products: dihydrolipoamide + NAD+ -> lipoamide + NADH
Cofactors: FAD (wild-type enzyme contains 1 FAD per subunit, mutant enzyme K37E has about 25% less bound FAD); NAD+
KM: 0.25 mM for NAD+ (mutant enzyme K37E); 0.32 mM for NAD+ (native enzyme and mutant enzyme E457Q); 0.38 mM for NAD+ (mutant enzyme H452Q); 0.69 mM for dihydrolipoamide (native enzyme); 0.76 mM for dihydrolipoamide (mutant enzyme K37E); 2.9 mM for dihydrolipoamide (mutant enzyme H457Q); 43.6 mM for dihydrolipoamide (mutant enzyme H452Q)
Variants: E457Q (molar ratio of FAD to enzyme is 0.9 compared to 1 for the wild-type enzyme, mutation affects the environment surrounding FAD, decrease in efficiency of electron transfer from the reduced flavin to the oxidized substrate); H452Q (molar ratio of FAD to enzyme is 0.94 compared to 1 for the wild-type enzyme, no production of NADH when the enzyme is reduced by dihydrolipoamide, transfer of electrons from the substrate dihydrolipoamide to NAD+ is extremely low); K37E (molar ratio of FAD to enzyme is 0.76 compared to 1 for the wild-type enzyme)
Cloning: wild-type and mutant enzymes K37E, H452Q and E457Q; wild-type and mutant enzymes K37E, H452Q and E457Q, overexpression in Escherichia coli
Purification: wild-type and mutant enzymes K37E, H452Q and E457Q

Liu, T.C.; Soo Hong, Y.; Korotchkina, L.G.; Vettakkorumakankav, N.N.; Patel, M.S. Site-directed mutagenesis of human dihydrolipoamide dehydrogenase: role of lysine-54 and glutamate-192 in stabilizing the thiolate-FAD intermediate (1999), Protein Expr. Purif., 16, 27-39.
Organisms: Homo sapiens
Substrates and products: dihydrolipoamide + NAD+ -> lipoamide + NADH
Cofactors: FAD (wild-type enzyme contains 1 FAD per subunit, mutant enzymes K54E and S53K/K54S have about 25% less bound FAD); NAD+
KM: 0.05 mM for dihydrolipoamide (mutant enzyme S53K/K54S); 0.071 mM for NADH (mutant enzyme E192Q); 0.12 mM for dihydrolipoamide (mutant enzyme E192Q); 0.13 mM for NADH (mutant enzyme S53K/K54S); 0.31 mM for NAD+ (mutant enzyme E192Q); 0.31 mM for Lipoamide (mutant enzyme E192Q); 0.4 mM for NAD+ (wild-type enzyme); 0.55 mM for NAD+ (mutant enzyme S53K/K54S); 0.63 mM for Lipoamide (mutant enzyme S53K/K54S); 0.88 mM for dihydrolipoamide (wild-type enzyme); 2.25 mM for Lipoamide (wild-type enzyme); 5 mM for Lipoamide (mutant enzyme K54E)
kcat: 6.75 s-1 for NAD+ (mutant enzyme S53K/K54S); 8.5 s-1 for dihydrolipoamide (mutant enzyme S53K/K54S); 14.4 s-1 for Lipoamide (mutant enzyme S53K/K54S); 19.8 s-1 for NADH (mutant enzyme S53K/K54S); 23 s-1 for Lipoamide (mutant enzyme K54E); 26.2 s-1 for NADH (mutant enzyme E192Q); 29.7 s-1 for dihydrolipoamide (mutant enzyme E192Q); 30 s-1 for NAD+ (mutant enzyme E192Q); 81.3 s-1 for Lipoamide (mutant enzyme E192Q); 340 s-1 for NADH (wild-type enzyme); 567 s-1 for dihydrolipoamide (wild-type enzyme); 574 s-1 for NAD+ (wild-type enzyme); 649 s-1 for Lipoamide (wild-type enzyme)
Variants: E192Q (specific activity is markedly decreased, less than 5% of the wild-type activity, Km-values for lipoamide and dihydrolipoamide are markedly reduced); K54E (about 25% less bound FAD compared to wild-type, specific activity is markedly decreased, less than 5% of the wild-type activity, Km-value for lipoamide is increased by about twofold); S53K/K54S (about 25% less bound FAD compared to wild-type, specific activity is markedly decreased, less than 5% of the wild-type activity, Km-values for lipoamide and dihydrolipoamide are markedly reduced. The catalytic rate constant, turnover number/Km, is significantly lower than wild-type)
Cloning: wild-type and mutant enzymes K54E, S53K54-K53S54 and E192Q, overexpression in Escherichia coli
Purification: wild-type and mutant enzymes K54E, S53K54-K53S54 and E192Q

Smith, A.W.; Roche, H.; Trombe, M.C.; Briles, D.E.; Hakansson, A. Characterization of the dihydrolipoamide dehydrogenase from Streptococcus pneumoniae and its role in pneumococcal infection (2002), Mol. Microbiol., 44, 431-448.
Organisms: Streptococcus pneumoniae
Natural substrates and products: lack of dihydrolipoamide dehydrogenase results in a deficiency in alpha-galactoside metabolism and galactose transport
Substrates and products: dihydrolipoamide + NAD+ -> lipoamide + NADH
Cofactors: NAD+

Argyrou, A.; Blanchard, J.S. Mycobacterium tuberculosis lipoamide dehydrogenase is encoded by Rv0462 and not by the lpdA or lpdB genes (2001), Biochemistry, 40, 11353-11363.
Organisms: Mycobacterium tuberculosis
Reaction and mechanism: protein N6-(dihydrolipoyl)lysine + NAD+ = protein N6-(lipoyl)lysine + NADH + H+ (ping-pong mechanism)
Substrates and products: 2,6-dimethyl-1,4-benzoquinone + NADH -> 2,6-dimethyl-1,4-benzoquinol + NAD+; 5-hydroxy-1,4-naphthoquinone + NADH -> 5-hydroxy-1,4-naphthoquinol + NAD+; dihydrolipoamide + NAD+ -> lipoamide + NADH; lipoamide + 3-acetylpyridine adenine dinucleotide -> dihydrolipoamide + ?; lipoamide + nicotinamide hypoxanthine dinucleotide -> dihydrolipoamide + ?; lipoamide + thio-NADH -> dihydrolipoamide + thio-NAD+; lipoic acid + NADH -> dihydrolipoic acid + NAD+; reductive half-reaction, hydride transfer from NADH to FAD, is rate limiting when a quinone is the oxidant; O2 + NADH -> ?; thio-NAD+ + NADH -> thio-NADH + NAD+
Cofactors: NAD+; NADH
KM: 0.0041 mM for NADH (reaction with thio-NAD+); 0.0073 mM for NADH; 0.0084 mM for NADH (reaction with O2); 0.036 mM for thio-NAD+ (reaction with NADH); 0.11 mM for thio-NADH; 0.156 mM for NADH (reaction with 2,6-dimethyl-1,4-benzoquinone); 0.161 mM for NADH (reaction with 5-hydroxy-1,4-naphthoquinone); 0.29 mM for 5-hydroxy-1,4-naphthoquinone; 0.39 mM for 3-acetylpyridine adenine dinucleotide; 0.56 mM for Lipoamide (reaction with 3-acetylpyridine adenine dinucleotide); 0.86 mM for 2,6-dimethyl-1,4-benzoquinone; 2.6 mM for nicotinamide hypoxanthine dinucleotide; 5.8 mM for Lipoamide (reaction with thio-NADH); 6.4 mM for Lipoamide (reaction with nicotinamide hypoxanthine dinucleotide); 16 mM for Lipoamide (reaction with NADH); 120 mM for lipoate
Cloning: expression in Escherichia coli
Purification: recombinant enzyme

Marcinkeviciene, J.; Blanchard, J.S. Catalytic properties of lipoamide dehydrogenase from Mycobacterium smegmatis (1997), Arch. Biochem. Biophys., 340, 168-176.
Organisms: Mycolicibacterium smegmatis, Pisum sativum
Reaction and mechanism: protein N6-(dihydrolipoyl)lysine + NAD+ = protein N6-(lipoyl)lysine + NADH + H+ (ping-pong mechanism) [Mycolicibacterium smegmatis]
Substrates and products: 1,4-benzoquinone + NADH -> 1,4-benzoquinol + NAD+ [Mycolicibacterium smegmatis]; dihydrolipoamide + NAD+ -> lipoamide + NADH [Mycolicibacterium smegmatis, Pisum sativum]; dihydrolipoate + NAD+ <=> lipoate + NADH + H+ [Mycolicibacterium smegmatis]; lipoate + NADH + H+ <=> dihydrolipoate + NAD+ [Mycolicibacterium smegmatis]; naphthoquinone + NADH -> 1,4-naphthoquinol + NAD+ [Mycolicibacterium smegmatis]
Cofactors: NAD+ [Pisum sativum]; NAD+ (the rate of lipoamide reduction is dependent upon the NAD+/NADH ratio, the reaction is activated at low ratios and inhibited at high ratios) [Mycolicibacterium smegmatis]; NADH (the rate of lipoamide reduction is dependent upon the NAD+/NADH ratio, the reaction is activated at low ratios and inhibited at high ratios) [Mycolicibacterium smegmatis]
Inhibitors (-): arsenite (reversible inactivation of lipoamide-reducing reaction, no decrease in diaphorase activity) [Mycolicibacterium smegmatis]; NAD+ (substrate inhibition. The rate of lipoamide reduction is dependent upon the NAD+/NADH ratio, the reaction is activated at low ratios and inhibited at high ratios) [Mycolicibacterium smegmatis]; NADH (substrate inhibition. The rate of lipoamide reduction is dependent upon the NAD+/NADH ratio, the reaction is activated at low ratios and inhibited at high ratios) [Mycolicibacterium smegmatis]
KM: 0.01 mM for 1,4-benzoquinone [Mycolicibacterium smegmatis]; 0.05 mM for 1,4-Naphthoquinone [Mycolicibacterium smegmatis]; 1.3 mM for Lipoamide [Mycolicibacterium smegmatis]; 2.9 mM for lipoate [Mycolicibacterium smegmatis]; 4.7 mM for dihydrolipoate [Mycolicibacterium smegmatis]
Specific activity: 2.43 µmol/min/mg [Mycolicibacterium smegmatis]
Subunits: x * 49342, electrospray mass spectrometry [Mycolicibacterium smegmatis]; the enzyme oligomerizes to a high-molecular weight species, above 300000 Da, under nondenaturing conditions [Mycolicibacterium smegmatis]
Molecular weight: 49342 Da (x * 49342, electrospray mass spectrometry) [Mycolicibacterium smegmatis]

Engels, A.; Kahmann, U.; Ruppel, H.G.; Pistorius, E.K. Isolation, partial characterization and localization of a dihydrolipoamide dehydrogenase from the cyanobacterium Synechocystis PCC 6803 (1997), Biochim. Biophys. Acta, 1340, 33-44.
Organisms: Synechocystis sp.
Protein: PCC6803
Substrates and products: dihydrolipoamide + NAD+ -> lipoamide + NADH
Cofactors: FAD (contains 1 FAD per subunit); NAD+
Specific activity: 75 µmol/min/mg
Localisation: periplasmic space
Subunits: dimer (2 * 55000, SDS-PAGE)
Molecular weight: 55000 Da (2 * 55000, SDS-PAGE); 105000 Da (gel filtration)

Youn, H.; Kwak, J.; Youn, H.D.; Hah, Y.C.; Kang, S.O. Lipoamide dehydrogenase from Streptomyces seoulensis: biochemical and genetic properties (1998), Biochim. Biophys. Acta, 1388, 405-418.
Organisms: Streptomyces seoulensis
Reaction and mechanism: protein N6-(dihydrolipoyl)lysine + NAD+ = protein N6-(lipoyl)lysine + NADH + H+ (ping-pong mechanism)
Substrates and products: 1,4-benzoquinone + NADH -> 1,4-benzoquinol + NAD+; 2 ferricyanide + NADH -> 2 ferrocyanide + NAD+ + H+; 2-hydroxy-1,4-benzoquinone + NADH -> 2-hydroxy-1,4-benzoquinol + NAD+; 2-methyl-1,4-benzoquinone + NADH -> 2-methyl-1,4-benzoquinol + NAD+; dihydrolipoamide + NAD+ -> lipoamide + NADH; lipoic acid + NADH + H+ <=> dihydrolipoic acid + NAD+; naphthoquinone + NADH -> 1,4-naphthoquinol + NAD+; oxidized 2,6-dichlorophenolindophenol + NADH -> ? + NAD+
Cofactors: FAD (contains 1 FAD per subunit); NAD+; NADH
Inhibitors (-): NAD+
KM: 0.37 mM for Lipoamide; 0.4 mM for 1,4-benzoquinone; 2.15 mM for lipoic acid
kcat: 70 s-1 for lipoic acid; 88 s-1 for Lipoamide; 108 s-1 for 1,4-benzoquinone
Specific activity: 0.311 µmol/min/mg
Subunits: dimer (2 * 54000, SDS-PAGE)
Molecular weight: 54000 Da (2 * 54000, SDS-PAGE); 110000 Da (gel filtration)

Schwinde, J.W.; Hertz, P.F.; Sahm, H.; Eikmanns, B.J.; Guyonvarch, A. Lipoamide dehydrogenase from Corynebacterium glutamicum: molecular and physiological analysis of the lpd gene and characterization of the enzyme (2001), Microbiology, 147, 2223-2231.
Organisms: Corynebacterium glutamicum, Corynebacterium glutamicum DSM 20300
Protein: lpd (Q8NTE1) [Corynebacterium glutamicum, Corynebacterium glutamicum DSM 20300]
Natural substrates and products: the enzyme is an essential component of the pyruvate dehydrogenase and 2-oxoglutarate dehydrogenase complexes [Corynebacterium glutamicum, Corynebacterium glutamicum DSM 20300]
Substrates and products: 2-(p-iodophenyl)-3-p-nitrophenyl-5-phenyltetrazolium chloride + NADH -> ? + NAD+ [Corynebacterium glutamicum, Corynebacterium glutamicum DSM 20300]; dihydrolipoamide + NAD+ -> lipoamide + NADH [Corynebacterium glutamicum, Corynebacterium glutamicum DSM 20300]; oxidized 2,6-dichlorophenolindophenol + NADH -> ? + NAD+ [Corynebacterium glutamicum, Corynebacterium glutamicum DSM 20300]
Cofactors: NAD+ [Corynebacterium glutamicum]; NADH [Corynebacterium glutamicum]
Specific activity: 3.651 µmol/min/mg [Corynebacterium glutamicum]
pH optimum: 7-7.5 (50 mM phosphate buffer) [Corynebacterium glutamicum]
Temperature optimum: 50 °C [Corynebacterium glutamicum]
Stability: no loss of activity when the enzyme is frozen at -20°C, and thawed three times [Corynebacterium glutamicum]
Storage: 4°C or -20°C, stable for at least 1 month [Corynebacterium glutamicum]
Cloning: expression in Escherichia coli or in Corynebacterium glutamicum, the cloned gene is expressed in Corynebacterium glutamicum cells harbouring the gene on a plasmid shows 12fold higher specific LPD activity when compared to the wild-type strain [Corynebacterium glutamicum]

Neuburger, M.; Polidori, A.M.; Pietre, E.; Faure, M.; Jourdain, A.; Bourguignon, J.; Pucci, B.; Douce, R. Interaction between the lipoamide-containing H-protein and the lipoamide dehydrogenase (L-protein) of the glycine decarboxylase multienzyme system (2000), Eur. J. Biochem., 267, 2882-2889.
Organisms: Pisum sativum
Natural substrates and products: the physiological substrates are the dihydrolipoyl domain of the E2 component, dihydrolipoyl acyltransferase, of the 2-oxoacid dehydrogenase multienzyme complexs or the dihydrolipoyl H-protein of the mitochobdrial glycine decarboxylase
Substrates and products: (R,S)-lipoamide + NADH + H+ <=> dihydrolipoamide + NAD+; dihydrolipoamide + NAD+ -> lipoamide + NADH; lipoyl H-protein + NADH + H+ <=> dihydrolipoyl H-protein + NAD+; EC 1.8.1.4 is the E3-protein component of the mitochondrial 2-oxoacid dehydrogenase multienzyme complexes and the L-protein component of the glycine decarboxylase system
Cofactors: NAD+
KM: 0.027 mM for lipoyl H-protein; 0.5 mM for (R,S)-lipoamide
kcat: turnover numbers for small polypeptides derived from proteolytic treatment of the H-protein; 190 s-1 for (R,S)-lipoamide; 345 s-1 for lipoyl H-protein
Source tissue: leaf
Subunits: EC 1.8.1.4 is the E3-protein component of the mitochondrial 2-oxoacid dehydrogenase multienzyme complexes and the L-protein component of the glycine decarboxylase system

Faure, M.; Bourguignon, J.; Neuburger, M.; MacHerel, D.; Sieker, L.; Ober, R.; Kahn, R.; Cohen-Addad, C.; Douce, R. Interaction between the lipoamide-containing H-protein and the lipoamide dehydrogenase (L-protein) of the glycine decarboxylase multienzyme system 2. Crystal structure of H- and L-proteins (2000), Eur. J. Biochem., 267, 2890-2898.
Organisms: Pisum sativum
Substrates and products: dihydrolipoamide + NAD+ -> lipoamide + NADH
Cofactors: NAD+
Source tissue: leaf

Oppermann, F.B.; Schmidt, B.; Steinbuchel, A. Purification and characterization of acetoin:2,6-dichlorophenolindophenol oxidoreductase, dihydrolipoamide dehydrogenase, and dihydrolipoamide acetyltransferase of the Pelobacter carbinolicus acetoin dehydrogenase enzyme system (1991), J. Bacteriol., 173, 757-767.
Organisms: Syntrophotalea carbinolica
Substrates and products: 2 ferricyanide + NADH -> 2 ferrocyanide + NAD+ + H+ (31.1% of the activity with lipoamide); 5-nitroblue tetrazolium chloride + NADH -> ? + NAD+ (5.1% of the activity with lipoamide); benzyl viologen + NADH -> ? + NAD+ (2.9% of the activity with lipoamide); dihydrolipoamide + NAD+ <=> lipoamide + NADH; menadione + NADH -> ? + NAD+ (13.6% of the activity with lipoamide); methylene blue + NADH -> ? + NAD+ (9.4% of the activity with lipoamide); oxidized 2,6-dichlorophenolindophenol + NADH -> ? + NAD+ (12.3% of the activity with lipoamide)
Cofactors: FAD (contains one noncovalently bound FAD per subunit); NAD+ (highly specific for); NADH (highly specific for); NADP+ (no activity); NADPH (no activity)
KM: 0.15 mM for NADH; 0.4 mM for dihydrolipoamide; 0.62 mM for NAD+; 3.7 mM for Lipoamide
Specific activity: 25.7 µmol/min/mg
Subunits: dimer (2 * 54000, SDS-PAGE)
Molecular weight: 54000 Da (2 * 54000, SDS-PAGE); 110000 Da (non-denaturing gradient PAGE)
pH optimum: 7.2 (NADH-dependent reduction of lipoamide)
Storage: stable for months if stored in liquid nitrogen

McMillan, P.J.; Stimmler, L.M.; Foth, B.J.; McFadden, G.I.; Mueller, S. The human malaria parasite Plasmodium falciparum possesses two distinct dihydrolipoamide dehydrogenases (2005), Mol. Microbiol., 55, 27-38.
Organisms: Plasmodium falciparum
Protein: 3D7, 2 lipdh genes encoding 2 isozymes in mitochondrion and apicoplast, both indispensable components of the 2-ketoacid dehydrogenase multienzyme complexes
Reaction and mechanism: protein N6-(dihydrolipoyl)lysine + NAD+ = protein N6-(lipoyl)lysine + NADH + H+ (the mitochondrial isozyme shows ping pong kinetic mechanism)
Natural substrates and products: dihydrolipoamide + NAD+ <=> lipoamide + NADH (the forward reaction is the physiological one)
Substrates and products: dihydrolipoamide + NAD+ <=> lipoamide + NADH
Cofactors: FAD (protein-bound); NAD+; NADH
KM: ping pong kinetics; 0.021 mM for NADH (pH 8.0, 25°C, mitochondrial isozyme); 0.045 mM for NAD+ (pH 8.0, 25°C, mitochondrial isozyme); 0.146 mM for dihydrolipoamide (pH 8.0, 25°C, mitochondrial isozyme); 0.87 mM for Lipoamide (pH 8.0, 25°C, mitochondrial isozyme)
kcat: 135.5-337 s-1 for NAD+ (pH 8.0, 25°C, mitochondrial isozyme, forward reaction, varying conditions); 135.5-337 s-1 for Lipoamide (pH 8.0, 25°C, mitochondrial isozyme, forward reaction, varying conditions); 448 s-1 for NADH (pH 8.0, 25°C, mitochondrial isozyme, reverse reaction, varying conditions); 448 s-1 for dihydrolipoamide (pH 8.0, 25°C, mitochondrial isozyme, reverse reaction, varying conditions)
Localisation: apicoplast (isozyme aLipDH); mitochondrion (isozyme mLipDH is a component of the branched-chain 2-ketoacid dehydrogenase and the 2-ketoglutarate dehydrogenase multienzyme complexes); subcellular localization study using recombinant expression of the isozymes fused to fluorescent protein tags
Source tissue: both genes are transcribed during erythrocytic development of the parasite
Post-translational modification: the apicoplast isozyme contains a potential transit peptide, the mitochondrial isozyme contains targeting sequence
Subunits: dimer (2 * 57200, mitochondrial enzyme, SDS-PAGE and gel filtration, 2 * 75600, apicoplast enzyme, SDS-PAGE and gel filtration); 2 distinct dihydrolipoamide dehydrogenases, both indispensable components of the 2-ketoacid dehydrogenase multienzyme complexes
Molecular weight: 57200 Da (2 * 57200, mitochondrial enzyme, SDS-PAGE and gel filtration, 2 * 75600, apicoplast enzyme, SDS-PAGE and gel filtration); 75600 Da (2 * 57200, mitochondrial enzyme, SDS-PAGE and gel filtration, 2 * 75600, apicoplast enzyme, SDS-PAGE and gel filtration)
pH optimum: 7 (reverse reaction, isozyme mLipDH); 9 (forward reaction, isozyme LipDH)
Cloning: DNA and amino acid sequence determination and analysis of both lipdh genes using RT-PCR, expression of the mitochondrial isozyme as GFP-fusion protein giving green fluorescence and of the apicoplast isozyme fused to acyl-carrier-protein resulting in red fluorescence, expression of truncated mitochondrial and apicoplastic isozymes lacking the putative target sequences as His-tagged proteins in Escherichia coli strain BL21-RIL(DE3), the apicoplast isozyme is expressed at very low levels
Purification: recombinant His-tagged truncated isozymes from Escherichia coli by nickel affinity chromatography to 98% homogeneity
Names used: dihydrolipoamide dehydrogenase; LipDH

Argyrou, A.; Blanchard, J.S.; Palfey, B.A. The lipoamide dehydrogenase from Mycobacterium tuberculosis permits the direct observation of flavin intermediates in catalysis (2002), Biochemistry, 41, 14580-14590.
Organisms: Mycobacterium tuberculosis
Reaction and mechanism: protein N6-(dihydrolipoyl)lysine + NAD+ = protein N6-(lipoyl)lysine + NADH + H+ (formation of a FADH2-NAD+ intermediate in catalysis, reaction mechanism of reductive and oxidative half-reactions involving enzyme, FAD/FADH2, and NAD+/NADH)
Natural substrates and products: reduced lipoamide + NAD+ <=> oxidized lipoamide + NADH (enzyme catalyzes the NAD+-dependent oxidation of dihydrolipoyl cofactors being covalently attached to the acyltransferase components of pyruvate dehydrogenase, 2-ketoglutarate dehydrogenase, and glycine reductase multienzyme complexes)
Substrates and products: reduced lipoamide + NAD+ <=> oxidized lipoamide + NADH
Cofactors: FAD (tightly but noncovalently bound to the enzyme, the cofactor cycles between reduced and oxidized state during catalysis); enzyme contains a redox-active disulfide, the cofactor cycles between reduced and oxidized state during catalysis; NAD+ (dependent on); NADH
KM: transient-state kinetics of reductive and oxidative half-reactions
pH optimum: 7-7.5 (assay at)
Temperature range: assays are performed at 4°C and at 25°C
Names used: lipoamide dehydrogenase

Argyrou, A.; Sun, G.; Palfey, B.A.; Blanchard, J.S. Catalysis of diaphorase reactions by Mycobacterium tuberculosis lipoamide dehydrogenase occurs at the EH4 level (2003), Biochemistry, 42, 2218-2228.
Organisms: Mycobacterium tuberculosis
Reaction and mechanism: protein N6-(dihydrolipoyl)lysine + NAD+ = protein N6-(lipoyl)lysine + NADH + H+ (in the two-electron-reduced enzyme, the disulfide is reduced while the FAD cofactor is oxidized, in the four-electron-reduced enzyme, both redox centers are reduced, mechanism of the diaphorase reaction which occurs when the enzyme is in the four-electron-reduced state)
Natural substrates and products: reduced lipoamide + NAD+ <=> oxidized lipoamide + NADH (enzyme catalyzes the NAD+-dependent oxidation of dihydrolipoyl cofactors being covalently attached to the acyltransferase components of pyruvate dehydrogenase, 2-ketoglutarate dehydrogenase, and glycine reductase multienzyme complexes)
Substrates and products: 2 ferricyanide + NADH -> 2 ferrocyanide + NAD+ + H+; 2,6-dimethyl-1,4-benzoquinone + NADH -> 2,6-dimethyl-1,4-benzoquinol + NAD+ (90fold reaction by the enzyme in four-electron-reduced state compared to the enzyme in two-electron-reduced state); DL-lipoate + NADH -> ? + NAD+; DL-lipoylbutanoate + NADH -> ? + NAD+; DL-lipoylpentanoate + NADH -> ? + NAD+ (100fold reaction by the enzyme in two-electron-reduced state compared to the enzyme in four-electron-reduced state); NADH + H+ + oxidized 2,6-dichlorophenolindophenol -> NAD+ + reduced 2,6-dichlorophenolindophenol; O2 + NADH -> H2O2 + NAD+ (40fold reaction by the enzyme in four-electron-reduced state compared to the enzyme in two-electron-reduced state); reduced DL-lipoamide + NAD+ <=> oxidized DL-lipoamide + NADH
Cofactors: FAD (tightly but noncovalently bound to the enzyme, the cofactor cycles between reduced and oxidized state during catalysis); enzyme contains a redox-active disulfid, the cofactor cycles between reduced and oxidized state during catalysis, in the two-electron-reduced enzyme, the disulfide is reduced while the FAD cofactor is oxidized, in the four-electron.reduced enzyme, both redox centers are reduced; NAD+; NADH
KM: transient-state and steady-state kinetics of the enzyme in two-electron-reduced and four-electron-reduced state at 4°C and 25°C, respectively
kcat: 0.25 s-1 for O2 (pH 7.5, 25°C); 190 s-1 for 2,6-dimethyl-1,4-benzoquinone (pH 7.5, 25°C); 220 s-1 for DL-lipoylpentanoate (pH 7.5, 25°C)
pH optimum: 7.5 (assay at)
Temperature optimum: 25 °C (assay at)
Names used: diaphorase; lipoamide dehydrogenase

Nordman, T.; Xia, L.; Bjorkhem-Bergman, L.; Damdimopoulos, A.; Nalvarte, I.; Arner, E.S.; Spyrou, G.; Eriksson, L.C.; Bjornstedt, M.; Olsson, J.M. Regeneration of the antioxidant ubiquinol by lipoamide dehydrogenase, thioredoxin reductase and glutathione reductase (2003), Biofactors, 18, 45-50.
Organisms: Sus scrofa
Natural substrates and products: ubiquinone + NAD(P)H -> ubiquinol + NAD(P)+ (enzyme is involved in extramitochondrial regeneration of the important antioxidant ubiquinol required for cell protection against peroxidation)
Substrates and products: ubiquinone + NAD(P)H -> ubiquinol + NAD(P)+
Cofactors: FAD (flavoenzyme, 1 FAD per enzyme subunit, functionally important); enzyme contains 1 disulfide/dithiol per subunit; NAD(P)H (NADPH and NADH are equally effective as cofactors)
Metals and ions: Zn2+ (highly stimulating for ubiquinone reduction)
Localisation: cytosol; microsome
Source tissue: commercial preparation; heart
Subunits: dimer (2 * 55000, about, SDS-PAGE)
Molecular weight: 55000 Da (2 * 55000, about, SDS-PAGE); 115000 Da (gel filtration)
pH optimum: highest activity at acidic pH
Names used: DT-diaphorase; LipDH; lipoamide dehydrogenase